Tra2b: innate immunity interactions
Curated in InnateDB. Organism: Mus musculus.

- Eed physically associates with Tra2b (physical association). coimmunoprecipitation, stem cell, embryo, PMID 24457600